Pathway figure: Summary illustration of the identified lipids involved in the ceramide pathways after fentanyl exposure, for 24 h
Paper: Assessing the developmental effects of fentanyl and impacts on lipidomic profiling using neural stem cell models. Cheng Wang, et al. Exp Biol Med (Maywood). 2025;250(NA). PMC12237720, F7

Caption: Summary illustration of the identified lipids involved in the ceramide pathways after fentanyl exposure, for 24 h. The scheme of the pathway is simplified and shows only relevant lipids. The bar graph shows the ratio of total lipid class level [(Sum (treated)/Sum (Control)]. The green (down-regulation) and pink (up-regulation) represent the changes in the total lipid class levels following fentanyl treatment. *Indicating ratios are significantly changed (vs. Control). C = control; Fentanyl 1 µM (FL); Fentanyl 10 µM (FM); or Fentanyl 100 µM (FH)
